Organism: Homo sapiens
EC: 1.6.2.2
Location: Membrane; Single-pass membrane protein (Potential)
General function: Involved in oxidoreductase activity
Specific function: NADH-cytochrome b5 reductases are involved in desaturation and elongation of fatty acids, cholesterol biosynthesis, drug metabolism, and, in erythrocyte, methemoglobin reduction (By similarity).
Domains: FAD_binding_6 (PF00970), NAD_binding_1 (PF00175)

Reactions:
NADH+ferricytochrome b5 = NAD+Hydrogen Ion + ferrocytochrome b5 (experimental data; R00100)

Associated metabolites:
FAD; NAD; NADH; Hydrogen Ion

Pathways:
Amino sugar and nucleotide sugar metabolism (map00520)

Gene Ontology:
Biological process: sterol biosynthetic process
Cellular component: mitochondrion; integral to membrane
Function: oxidoreductase activity; catalytic activity
Molecular function: cytochrome-b5 reductase activity
Process: oxidation reduction; metabolic process

References:
PMID 14702039, PMID 15489334, PMID 12975309, PMID 16303743, PMID 10611283

Protein: NADH-cytochrome b5 reductase 1 (gene CYB5R1, UniProt Q9UHQ9, HMDBP07263, locus 1q32.1); also called Humb5R2, NAD(P)H:quinone oxidoreductase type 3 polypeptide A2, b5R.1